Organism: Homo sapiens
Source: HumanCellMap, localization

Members (729):
AASDH, ACTL6A, ADNP, ADNP2, AFF4, AGGF1, ALKBH5, ALYREF, ANKRD11, ANP32E, API5, ARID1A, ARID1B, ARID2, ARID3A, ARID3B, ARID4B, ARID5B, ARK2N, ARNT, ASF1A, ASF1B, ASH2L, ATAD2, ATAD5, ATF7IP, ATRX, BACC1, BANF1, BAP1, BAZ1A, BAZ1B, BAZ2A, BAZ2B, BBX, BCL11A, BCL7C, BCOR, BCORL1, BDP1, BEND3, BICRA, BLM, BOD1L1, BPTF, BRCA1, BRD1, BRD2, BRD3, BRD4
BRD7, BRD8, BRIP1, BRPF1, BRWD1, BTAF1, BUD31, C1orf174, C1orf52, C9orf78, CABIN1, CACUL1, CASP8AP2, CASZ1, CBX1, CBX2, CBX3, CBX4, CBX5, CBX8, CCDC12, CCDC174, CCDC71L, CCDC86, CCNT1, CDAN1, CDC73, CDCA2, CDCA5, CDCA8, CDIPT, CDK9, CDKN2AIP, CDYL, CENPC, CENPI, CENPQ, CENPT, CENPU, CENPV, CFDP1, CHAF1A, CHAF1B, CHAMP1, CHD1, CHD1L, CHD2, CHD3, CHD4, CHD6
CHD7, CHD8, CHD9, CHTOP, CIC, CIZ1, CLN6, CLP1, CMAS, CMTR1, CNIH4, CPSF6, CSNK2A2, CSNK2B, CTCF, CTDP1, CTDSPL2, CTR9, CUL3, CWC27, CXXC1, DACH1, DAXX, DDX10, DDX19B, DDX21, DDX49, DDX50, DDX51, DDX52, DDX55, DDX56, DEK, DGCR8, DHX37, DHX40, DLX6, DMAP1, DNAAF5, DNAJC17, DNAJC8, DNAJC9, DNMT1, DNMT3A, DNTTIP2, DPF1, DPY30, DR1, DROSHA, DSN1
E2F3, E2F6, EED, EHMT1, EHMT2, EIF2AK2, EIF3F, ELF1, ELF2, ELL, ELOA, EMSY, EP400, ERCC1, ERCC4, ERCC5, ERCC6, ERICH1, ESS2, EXO1, EXOSC10, EXOSC3, EXOSC6, EXOSC8, EXOSC9, EYA3, EZH2, FAM50A, FAM76B, FANCI, FEN1, FLYWCH1, FLYWCH2, FOXC1, FOXK1, FRG1, GABPA, GATAD2A, GATAD2B, GLYR1, GMEB2, GNL2, GNL3, GPALPP1, GPATCH11, GPATCH4, GPKOW, GPN1, GPX4, GTF2B
GTF2E1, GTF2E2, GTF2F1, GTF2F2, GTF2I, GTF3C1, GTF3C2, GTF3C3, GTF3C4, GTF3C5, H1-0, H2AC15, H2AC18, H2AC21, H2AX, H2AZ1, H2BC17, H2BC18, H3C11, H4C4, HAT1, HCFC1, HCFC2, HDAC1, HDAC2, HDGF, HDGFL2, HELLS, HIRA, HIRIP3, HIVEP1, HJURP, HLTF, HMG20A, HMGA1, HMGA2, HMGB1, HMGB2, HMGB3, HMGN1, HMGXB4, HOXA13, HOXA5, HOXB9, HOXC13, HOXC9, HOXD13, HP1BP3, HTATSF1, ILKAP
INCENP, INTS1, INTS12, INTS3, INTS4, INTS6, INTS9, IPO11, IPO4, IPO8, IWS1, JADE3, JMJD1C, JUN, KANSL3, KAT6A, KAT7, KAT8, KBTBD6, KBTBD7, KDELR1, KDM1A, KDM2A, KDM2B, KDM3A, KDM3B, KDM4B, KDM5C, KDM6A, KIAA1143, KIF18B, KIF22, KIF23, KIF4A, KIFC1, KMT2A, KMT2B, KMT2C, KMT2D, KNOP1, KPNA2, KPNA3, KPNA4, KPNA6, LAS1L, LCOR, LEO1, LIG1, LIG3, LIN54
LIN9, LRIF1, LRWD1, LSM11, MACROH2A1, MACROH2A2, MASTL, MAZ, MBD1, MBD2, MBD3, MBD4, MBIP, MCM4, MCM7, MDC1, MECOM, MECP2, MED1, MED26, MED27, MEF2D, METTL3, MGA, MIDEAS, MKI67, MLH1, MLLT1, MLLT3, MLLT6, MMS22L, MNAT1, MNX1, MORC2, MORC3, MPHOSPH6, MPHOSPH8, MPND, MRGBP, MSANTD2, MSH2, MSH3, MSH6, MSL1, MSL3, MTA1, MTA2, MTA3, MTF2, MYBBP1A
MYBL2, MYSM1, NACC1, NASP, NAT10, NBN, NCAPD3, NCBP1, NCBP3, NCOA2, NCOA6, NCOR1, NELFA, NELFB, NELFE, NFATC2IP, NFIA, NFIB, NFIC, NFRKB, NIPBL, NME5, NMNAT1, NOL9, NOSIP, NPAT, NR2C1, NR2C2, NSD1, NSD2, NSD3, NSL1, NUCKS1, NUMA1, NUSAP1, NVL, OGT, ORC2, ORC3, ORC5, PAF1, PAPOLA, PARP1, PAXIP1, PBRM1, PCF11, PCID2, PCIF1, PCYT1A, PDCD4
PDS5A, PDS5B, PEBP1, PELP1, PHC1, PHC2, PHC3, PHF10, PHF14, PHF2, PHF6, PHF8, PHIP, PIAS1, PIAS2, PIAS4, PINX1, PMS1, PMS2, POGK, POGZ, POLA1, POLA2, POLD1, POLD3, POLDIP3, POLE, POLR1A, POLR1B, POLR1E, POLR1F, POLR1G, POLR2A, POLR2B, POLR2J3, POLR3B, POP1, POP4, POU2F1, PPHLN1, PPIL2, PPIL4, PPM1G, PPP1CA, PPP1CB, PPP1CC, PPP1R10, PPP4R3A, PQBP1, PRDM2
PRPF3, PRPF31, PRPF40A, PRR12, PRR14L, PSIP1, PSME3, PSME3IP1, PTBP3, PUF60, PUS7, PWWP2A, QSER1, RACGAP1, RAD18, RAD21, RAD50, RAD51AP1, RAI1, RB1, RBAK, RBBP5, RBBP7, RBM10, RECQL, REXO4, RFC1, RFC2, RFC4, RFC5, RFX1, RFX5, RIF1, RING1, RIOX2, RLF, RNF113A, RNF169, RNF2, RNF20, RNF40, RNF8, RNGTT, RPA1, RPA2, RPA3, RPAP1, RPAP2, RPL5, RPLP0
RPP40, RPRD1B, RPS6KA5, RREB1, RRP15, RSBN1, RSBN1L, RSF1, RTF1, SAFB, SAFB2, SALL1, SAP130, SAP18, SARNP, SART3, SATB2, SBNO1, SCAF11, SCAF4, SCAF8, SCML2, SDE2, SEC61A1, SELENOI, SENP6, SENP7, SETD1A, SETD1B, SETDB1, SETX, SF3A1, SF3B3, SGO2, SHPRH, SIN3A, SIX4, SLC35F6, SLC4A1AP, SLF2, SLU7, SLX9, SMAP, SMARCA1, SMARCA2, SMARCA4, SMARCA5, SMARCAD1, SMARCC1, SMARCC2
SMCHD1, SMN1, SMNDC1, SOD1, SPAG7, SPEN, SPTBN5, SRBD1, SRCAP, SRSF10, SRSF4, SRSF7, SSB, SSR4, SSRP1, STAG2, STEEP1, STRIP1, STRIP2, STRN3, SUB1, SUGP1, SUGP2, SUPT16H, SUPT3H, SUPT5H, SUPT6H, SUPT7L, SUV39H2, SUZ12, TADA3, TAF1, TAF2, TAF3, TAF4, TAF5L, TAF6, TAF6L, TAF9B, TBL1XR1, TCF20, TCF25, TCF7L2, TCOF1, TDP1, TDP2, TERF2, TET1, TEX10, TFAP2A
TFAP4, TFDP1, TGS1, THOC1, TIMELESS, TKT, TLK1, TLK2, TONSL, TOP1, TOP2A, TOP2B, TOPBP1, TP53BP1, TPX2, TRIM24, TRIM28, TRIM33, TRIP12, TRIR, TRMT6, TRPC4, TRPS1, TSEN34, TSHZ3, TSPYL1, TTF1, UBA2, UBN1, UBN2, UBR7, UBTF, UBXN7, UHRF1, UIMC1, UNG, UQCRC2, URB1, URI1, USP28, USP3, USP48, USP7, UVSSA, VPS72, VRK1, WAPL, WBP11, WBP4, WDHD1
WDR36, WDR5, WDR70, WDR82, WIZ, WRNIP1, XPC, XRCC1, XRCC4, XRCC5, XRCC6, YBX3, YEATS4, YY1, ZBED4, ZBTB10, ZBTB11, ZBTB21, ZBTB9, ZC3H11A, ZC3H4, ZC3HC1, ZDBF2, ZEB1, ZEB2, ZFP1, ZFP30, ZFP62, ZFP82, ZHX3, ZKSCAN4, ZMAT2, ZMYM1, ZMYM4, ZMYM6, ZMYND8, ZNF131, ZNF136, ZNF146, ZNF148, ZNF174, ZNF184, ZNF226, ZNF227, ZNF24, ZNF250, ZNF280C, ZNF281, ZNF292, ZNF33A
ZNF354A, ZNF362, ZNF384, ZNF462, ZNF483, ZNF512, ZNF512B, ZNF518B, ZNF536, ZNF566, ZNF567, ZNF568, ZNF570, ZNF592, ZNF607, ZNF609, ZNF615, ZNF644, ZNF646, ZNF687, ZNF711, ZNF776, ZNF780A, ZNF8, ZNF829, ZNF850, ZNF91, ZSCAN18, ZSCAN21

Category: nucleoplasm